Curated chemical-gene interactions, Comparative Toxicogenomics Database
Organism: Rattus norvegicus

The compound results in decreased expression of mRNA:
- Ace, Ccl2, Nox4, Vcam1 (PMID 16392774)
- Agtr1a, Agtr2 (PMID 18403896)
- Col1a1, Myh7 (PMID 9449387)
- Cyp11a1 (PMID 11086231)
- Nppa (PMID 17563544)

The compound results in increased cleavage of protein:
- Casp3, Casp8 (PMID 33030052)

The compound results in decreased expression of protein:
- Icam1 (PMID 18460984)
- Tnf (PMID 16775501)

The compound results in increased expression of mRNA:
- Mfn2 (PMID 25464244)
- Nos3 (PMID 10445667)

The compound results in increased expression of protein:
- Mfn2 (PMID 25464244)
- Nos3 (PMID 16392774)

The compound results in decreased cleavage of protein:
- Casp3 (PMID 17563544)

The compound results in decreased activity of protein:
- Gsr (PMID 17710547)

Interactions in context:
- the compound inhibits the reaction [Doxorubicin results in increased expression of BAX protein] (PMID 17234320)
- the compound inhibits the reaction [Gentamicins results in increased expression of BAX protein] (PMID 19698708)
- the compound inhibits the reaction [Iohexol results in increased expression of BAX protein] (PMID 36207783)
- the compound inhibits the reaction [Doxorubicin results in decreased expression of BCL2 protein] (PMID 17234320)
- the compound inhibits the reaction [Gentamicins results in decreased expression of BCL2 protein] (PMID 19698708)
- the compound inhibits the reaction [Iohexol results in decreased expression of BCL2 protein] (PMID 36207783)
- 2-(4-morpholinyl)-8-phenyl-4H-1-benzopyran-4-one inhibits the reaction [soybean oil, phospholipid emulsion inhibits the reaction [the compound results in increased cleavage of CASP3 protein]] (PMID 33030052)
- the compound inhibits the reaction [Iohexol results in increased cleavage of CASP3 protein] (PMID 36207783)
- Glyburide inhibits the reaction [soybean oil, phospholipid emulsion inhibits the reaction [the compound results in increased cleavage of CASP3 protein]] (PMID 33030052)
- soybean oil, phospholipid emulsion inhibits the reaction [the compound results in increased cleavage of CASP3 protein] (PMID 33030052)
- 2-(4-morpholinyl)-8-phenyl-4H-1-benzopyran-4-one inhibits the reaction [soybean oil, phospholipid emulsion inhibits the reaction [the compound results in increased cleavage of CASP8 protein]] (PMID 33030052)
- soybean oil, phospholipid emulsion inhibits the reaction [the compound results in increased cleavage of CASP8 protein] (PMID 33030052)
- Glyburide inhibits the reaction [soybean oil, phospholipid emulsion inhibits the reaction [the compound results in increased cleavage of CASP9 protein]] (PMID 33030052)
- the compound inhibits the reaction [Nitric Oxide deficiency results in increased expression of COL1A2 mRNA] (PMID 10445667)
- [Nicorandil co-treated with the compound] inhibits the reaction [Isoproterenol results in decreased activity of CTSD protein] (PMID 14499179)
- [Nicorandil co-treated with the compound] inhibits the reaction [Isoproterenol results in increased activity of CTSD protein] (PMID 11829124, 14499179)
- the compound promotes the reaction [candesartan results in decreased expression of CYBA] (PMID 21107329)
- the compound promotes the reaction [candesartan results in decreased expression of CYBB] (PMID 21107329)
- [Nicorandil co-treated with the compound] inhibits the reaction [Isoproterenol results in decreased activity of GAL protein] (PMID 14499179)
- [Nicorandil co-treated with the compound] inhibits the reaction [Isoproterenol results in increased activity of GAL protein] (PMID 11829124, 14499179)
- the compound inhibits the reaction [Acetaminophen results in increased activity of GPT protein] (PMID 29441826)
- [Nicorandil co-treated with the compound] inhibits the reaction [Isoproterenol results in increased activity of GUSB protein] (PMID 11829124, 14499179)
- the compound inhibits the reaction [Iohexol results in increased expression of HAVCR1 protein] (PMID 36207783)
- the compound inhibits the reaction [Fructose results in increased expression of HSPD1 protein] (PMID 18948349)
- the compound inhibits the reaction [Diclofenac results in decreased expression of ICAM1 protein] (PMID 18460984)
- the compound inhibits the reaction [Iohexol results in increased expression of LCN2 protein] (PMID 36207783)
- the compound inhibits the reaction [Aldosterone results in increased expression of MT1A mRNA] (PMID 19333130)
- the compound inhibits the reaction [Aldosterone results in increased expression of MTF1 mRNA] (PMID 19333130)
- the compound inhibits the reaction [Aldosterone results in increased expression of MTF1 protein] (PMID 19333130)
- the compound promotes the reaction [candesartan results in decreased expression of NOX1] (PMID 21107329)
- the compound promotes the reaction [candesartan results in decreased expression of NOX4] (PMID 21107329)
- the compound inhibits the reaction [Iohexol results in increased expression of PPIF protein] (PMID 36207783)
- the compound inhibits the reaction [Aldosterone results in increased activity of SOD1 protein] (PMID 19333130)
- the compound inhibits the reaction [Acetaminophen results in increased expression of TGFB1 mRNA] (PMID 29441826)
- the compound inhibits the reaction [Acetaminophen results in increased expression of TNF mRNA] (PMID 29441826)
- [benazepril co-treated with the compound] results in decreased expression of TNF protein (PMID 16775501)

Effects on cell and tissue processes:
- 2-(4-morpholinyl)-8-phenyl-4H-1-benzopyran-4-one inhibits the reaction [soybean oil, phospholipid emulsion inhibits the reaction [the compound results in increased apoptotic process]], in Heart, Myoblasts, Cell Line (PMID 33030052)
- the compound inhibits the reaction [Doxorubicin results in increased apoptotic process], in Myocytes, Cardiac, Cells, Cultured (PMID 12628736)
- the compound inhibits the reaction [Iohexol results in increased apoptotic process], in Kidney (PMID 36207783)
- the compound results in increased apoptotic process, in Heart Ventricles, Fibroblasts (PMID 17563544)
- the compound results in increased apoptotic process, in Heart, Myoblasts, Cell Line (PMID 33030052)
- Glyburide inhibits the reaction [soybean oil, phospholipid emulsion inhibits the reaction [the compound results in increased apoptotic process]], in Heart, Myoblasts, Cell Line (PMID 33030052)
- soybean oil, phospholipid emulsion inhibits the reaction [the compound results in increased apoptotic process], in Heart, Myoblasts, Cell Line (PMID 33030052)
- the compound inhibits the reaction [[Iohexol affects ATP metabolic process] which results in decreased abundance of Adenosine Triphosphate], in Kidney (PMID 36207783)
- the compound results in decreased cell death, in Brain, Neurons, Cells, Cultured (PMID 15127885)
- Dipyridamole promotes the reaction [the compound results in decreased cell death], in Brain, Neurons, Cells, Cultured (PMID 15127885)
- Vitamin E promotes the reaction [the compound results in decreased cell death], in Brain, Neurons, Cells, Cultured (PMID 15127885)
- 2-(4-morpholinyl)-8-phenyl-4H-1-benzopyran-4-one inhibits the reaction [soybean oil, phospholipid emulsion inhibits the reaction [the compound results in decreased cell population proliferation]], in Heart, Myoblasts, Cell Line (PMID 33030052)
- the compound results in decreased cell population proliferation, in Heart, Myoblasts, Cell Line (PMID 33030052)
- Glyburide inhibits the reaction [soybean oil, phospholipid emulsion inhibits the reaction [the compound results in decreased cell population proliferation]], in Heart, Myoblasts, Cell Line (PMID 33030052)
- soybean oil, phospholipid emulsion inhibits the reaction [the compound results in decreased cell population proliferation], in Heart, Myoblasts, Cell Line (PMID 33030052)
- 2-(4-morpholinyl)-8-phenyl-4H-1-benzopyran-4-one inhibits the reaction [soybean oil, phospholipid emulsion inhibits the reaction [the compound results in decreased cellular metabolic process]], in Heart, Myoblasts, Cell Line (PMID 33030052)
- the compound results in decreased cellular metabolic process, in Heart, Myoblasts, Cell Line (PMID 33030052)
- Glyburide inhibits the reaction [soybean oil, phospholipid emulsion inhibits the reaction [the compound results in decreased cellular metabolic process]], in Heart, Myoblasts, Cell Line (PMID 33030052)
- soybean oil, phospholipid emulsion inhibits the reaction [the compound results in decreased cellular metabolic process], in Heart, Myoblasts, Cell Line (PMID 33030052)
- the compound inhibits the reaction [[Iohexol affects creatinine metabolic process] which results in increased abundance of Creatinine], in Serum (PMID 36207783)
- the compound inhibits the reaction [[Iohexol results in increased detection of oxidative stress] which results in increased abundance of Malondialdehyde], in Serum (PMID 36207783)
- the compound inhibits the reaction [[Iohexol results in increased detection of oxidative stress] which results in increased abundance of Reactive Oxygen Species], in Kidney, Intracellular Space (PMID 36207783)
- the compound inhibits the reaction [[Acetaminophen affects glutathione metabolic process] which results in decreased abundance of Glutathione], in Liver (PMID 29441826)
- the compound inhibits the reaction [Acetaminophen affects hepatocyte homeostasis], in Hepatocytes (PMID 29441826)
- the compound inhibits the reaction [Acetaminophen results in increased inflammatory response], in Liver (PMID 29441826)
- the compound inhibits the reaction [Acetaminophen results in increased L-aspartate:2-oxoglutarate aminotransferase activity], in Serum (PMID 29441826)
- the compound inhibits the reaction [Diclofenac results in decreased leukocyte tethering or rolling], in Cardiovascular System (PMID 18460984)
- the compound inhibits the reaction [[Acetaminophen affects lipid catabolic process] which results in increased abundance of Malondialdehyde], in Liver (PMID 29441826)
- the compound results in decreased lipid oxidation, in Aorta, Muscle, Smooth, Vascular (PMID 25464244)
- [the compound results in decreased lipid oxidation] which results in decreased abundance of Malondialdehyde, in Aorta, Muscle, Smooth, Vascular (PMID 25464244)
- the compound results in decreased membrane lipid catabolic process, in Brain (PMID 9703206)
- the compound results in increased negative regulation of cell population proliferation, in Kidney, Epithelial Cells, Cell Line (PMID 32522578)
- the compound results in increased negative regulation of Ras protein signal transduction, in Aorta, Muscle, Smooth, Vascular (PMID 25464244)
- the compound results in increased negative regulation of superoxide anion generation, in Aorta, Muscle, Smooth, Vascular (PMID 25464244)
- the compound results in increased positive regulation of cell death, in Pituitary Gland, Cell Line, Tumor (PMID 31566444)
- the compound results in increased positive regulation of glutathione peroxidase activity, in Aorta, Muscle, Smooth, Vascular (PMID 25464244)
- the compound results in increased positive regulation of superoxide dismutase activity, in Aorta, Muscle, Smooth, Vascular (PMID 25464244)
- the compound affects regulation of blood pressure, in Cardiovascular System (PMID 9118530)
- the compound inhibits the reaction [Buthionine Sulfoximine results in increased regulation of blood pressure], in Cardiovascular System (PMID 15363814)
- the compound promotes the reaction [candesartan results in decreased regulation of blood pressure], in Cardiovascular System (PMID 21107329)
- the compound results in decreased regulation of blood pressure, in Cardiovascular System (PMID 12484519, 15363814, 16715653)
- the compound results in decreased regulation of blood pressure, in Brain (PMID 16715653)
- the compound results in decreased regulation of blood pressure, in Blood Vessels (PMID 10480159, 9449387)
- the compound inhibits the reaction [1-Methyl-4-phenylpyridinium affects regulation of mitochondrial membrane potential], in PC12 Cells (PMID 19135049)
- the compound inhibits the reaction [Doxorubicin results in decreased regulation of mitochondrial membrane potential], in Myocytes, Cardiac, Cells, Cultured (PMID 12628736)
- the compound inhibits the reaction [Iohexol affects regulation of mitochondrial membrane potential], in Kidney, Mitochondria (PMID 36207783)
- [the compound co-treated with candesartan] results in decreased response to oxidative stress, in Cardiovascular System (PMID 21107329)
- the compound inhibits the reaction [Doxorubicin results in increased response to oxidative stress], in Myocytes, Cardiac, Cells, Cultured (PMID 12628736)
- the compound results in decreased response to oxidative stress, in Brain (PMID 16715653)
- the compound results in decreased response to oxidative stress, in Cardiovascular System (PMID 15363814)
- the compound affects response to xenobiotic stimulus, in Microsomes, Liver (PMID 39643151)
- [the compound affects response to xenobiotic stimulus] which affects the metabolism of Rivaroxaban, in Microsomes, Liver (PMID 39643151)
- the compound inhibits the reaction [Acetaminophen results in decreased superoxide dismutase activity], in Liver (PMID 29441826)
- the compound inhibits the reaction [Iohexol results in decreased superoxide dismutase activity], in Serum (PMID 36207783)
- the compound inhibits the reaction [Cisplatin results in increased vasoconstriction], in Kidney (PMID 19673932)
- the compound inhibits the reaction [Streptozocin results in increased vasoconstriction], in Kidney (PMID 19673932)
- the compound results in decreased vasoconstriction, in Pulmonary Artery (PMID 8789294)

Compound: Amlodipine (MeSH D017311)
